Text mining of the figure suggests these Homo sapiens genes: CDKN1A, TP53, CDKN1B, UCHL1, MUTYH, EGFR, SEMA3F, OGG1, RSPO2, FZD5, LRP6, LRP4, LRP5, SRC, MGMT, PTEN, DAXX, MAP2K2, MLH1, MSH6, APC, IPMK, PMS2, MSH2, MSH3, MSH4, TSC2, TSC1, MTOR, CTNNB1, SMAD4, VHL

Caption: Outline of the main altered pathways in SiNETs. Pathway members whose genetic alteration has been proven are shaded in red, and those inactivated by epigenetics are in green. Approved targeted drugs are shaded in orange. The mTOR pathway is detected to be altered mainly via gene amplifications (PIK3CD, AKT1, mTOR, SRC, MAP2K2, PDGFR2) and epigenetically by hypermethylation of a large set of genes [represented by the green shade, described in Karpathakis et al. (, )]. RASSF1A downregulation by hypermethylation and SMAD4 loss may foster the Wnt pathway, which is however contrasted by CTNNB1 methylation and miR-196a hyperexpression, with the latter repressing transcription of Wnt pathway genes. The cell cycle is involved in CDKN1B-mutated tumors whereas UCHL1, a TP53 stabilizer, is lost in metastatic tumors by methylation. MUTYH, OGG1, and IPMK mutations involve familial cases, whereas the role of miRNA and chromatin deregulation is currently unclear.
Paper: Genetics and Epigenetics of Gastroenteropancreatic Neuroendocrine Neoplasms. Andrea Mafficini, et al. Endocr Rev. 2019 Apr;40(2):506-536. PMC6534496, F6
Pathway figure: Outline of the main altered pathways in SiNETs
